# Acrisorcin (USAN/INN)
KEGG drug D02759
Also called: Akrinol (TN)

Properties:
* Formula: C12H18O2. C13H10N2
* Exact mass: 388.2151
* Mol weight: 388.50
* Component: Aminoacridine, Hexylresorcinol

Efficacy:
* Antifungal

Comment:
* Acridine derivative

Cross-references:
* CAS: 7527-91-5
* PubChem: 17396917
* LigandBox: D02759
* J-GLOBAL: J311.331K
